L-threonine biosynthesis in Vibrio atlanticus (strain LGP32) (Vibrio splendidus (strain Mel32))

Class: Amino-acid biosynthesis

Sub-pathway: L-threonine from L-aspartate
Step 4 of 5: Homoserine kinase, gene thrB (VS_0484), UniProt B7VJ36, EC 2.7.1.39
  L-homoserine + ATP = O-phospho-L-homoserine + ADP + H(+) [RHEA:13985]
  Location: Cytoplasm
  Evidence for the pathway: by sequence model
